Kinase: MAK (male germ cell associated kinase)
Organism: Homo sapiens
Source: PhosphoSitePlus kinase-substrate dataset
Notation: residue and position, then seven residues on each side, with modifiable residues in lower case

Substrates (1):
- MAK (male germ cell associated kinase): T157 LRSQPPytDyVstRW in Pkinase (in vivo and in vitro); Y159 SQPPytDyVstRWYR in Pkinase (in vivo and in vitro)
